iDPM21RW: Model of Dolosigranulum pigrum 83VPs KB5 (BioModels MODEL2012220003): D-Glutamine and D-glutamate metabolism - Dolosigranulum pigrum
Organism: Dolosigranulum pigrum
4 reactions and 4 genes.

1. Glutamate racemase, EC 5.1.1.3
   D-Glutamate <-> L-Glutamate  (cytosol)
   Genes: WP_112778908.1

2. Glutamate dehydrogenase (NADP), EC 1.4.1.4, 1.4.1.13, 1.4.1.3
   L-Glutamate + H2O + NADP+ <-> 2-Oxoglutarate + H+ + NADPH + Ammonium  (cytosol)
   Genes: WP_143333535.1

3. UDP-N-acetylmuramoyl-L-alanine synthetase, EC 6.3.2.8
   L-Alanine + ATP + UDP-N-acetylmuramate -> ADP + H+ + Phosphate + UDP-N-acetylmuramoyl-L-alanine  (cytosol)
   Genes: WP_143333473.1

4. UDP-N-acetylmuramoyl-L-alanyl-D-glutamate synthetase, EC 6.3.2.9
   ATP + D-Glutamate + UDP-N-acetylmuramoyl-L-alanine -> ADP + H+ + Phosphate + UDP-N-acetylmuramoyl-L-alanyl-D-glutamate  (cytosol)
   Genes: WP_143333567.1